(Z)-beta-farnesene (cpd39861) in ModelSEED biochemistry

formula C15H24, charge 0; SMILES C=CC(=C)CC/C=C(/C)CCC=C(C)C; InChIKey JSNRRGGBADWTMC-QINSGFPZSA-N

Synonyms: (6Z)-7,11-dimethyl-3-methylene-1,6,10-dodecatriene; (6Z)-7,11-dimethyl-3-methylenedodeca-1,6,10-triene; beta-(Z)-farnesene; beta-cis-farnesene; cis-beta-farnesene

ChEBI 39242

Formed in:
- (2Z,6Z)-Farnesyl diphosphate => PPi + (Z)-beta-farnesene (rxn56538)
- Farnesyldiphosphate => PPi + (Z)-beta-farnesene (rxn56539)